SFXN3 (sideroflexin 3)
Signalling relations curated in SPIKE. Organism: Homo sapiens.

Interacts with: CFTR (Y2H) [PMID 17145710]